Organism: Mus musculus

Ligands in cell-cell communication lists:
Rspo2 (R-spondin-2): listed by Baccin 2020; secreted ligand; curators' verdict: correct; PMID 21727895

Receptor: Lrg6